YAP1802 (SGD:S000003473)
GO-CAM causal activity model. Organism: Saccharomyces cerevisiae S288C.

Annotated activities:
- YAP1802 has clathrin binding [PMID 12461563]
- YAP1802 acts in endocytosis [PMID 9531549]
Other statements:
- YAP1802 (located in cellular bud neck) [PMID 26928762]
- YAP1802 (located in cytosol) [PMID 26928762]
- YAP1802 (located in prospore membrane) [PMID 24390141]